Lasofoxifene
Rattus norvegicus, Comparative Toxicogenomics Database, MeSH C111332

Lasofoxifene results in increased expression of protein:
- Ar, Esr2, Pgr (PMID 16837883)

Lasofoxifene results in increased activity of protein:
- Mmp2 (PMID 15576828)
